Inhibition, Cytochrome P450 enzyme (CYP17A1) activity
Key event 1609, AOP-Wiki

Level of organisation: Molecular
Organ: blood
Downstream events: Reduction, dehydroepiandrosterone; Reduction, androstenedione
Taxa (evidence): mammals (high)
Life stages: All life stages (high)
Sex: Mixed (high)

Part of:
- Inhibition of 17α-hydrolase/C 10,20-lyase (Cyp17A1) activity leads to birth reproductive defects (cryptorchidism) in male (mammals) (AOP 288, as molecular initiating event)

How it works:
This KE describes the inhibition of the enzyme CYP17A1, an enzyme involved in making precursors for the synthesis of mineralocorticoids, glucocorticoids and sex steroids.
CYP17A1 is a membrane bound enzyme that catalyses two reactions, 17α-hydroxylation and 17,20-lyase transformation. Both reactions are dependent on cofactor P450 oxidoreductase, which transfers two electrons to CYP17A1 from NADPH. The lyase reaction is also dependent on the cofactor
cytochrome B5. The conversion of pregnenolone and progesterone to 17-OH-pregnenolone and 17-OH-progesterone, respectively, takes place through the 17α-hydroxylase reaction at C17 and the conversion of these hydroxylated steroids into dehydroepiandrosterone (DHEA) and androstenedione, respectively, occurs through the 17,20-lyase reaction, which breaks the bond between the C17 and the C20. CYP17A1 is also involved in the backdoor pathway to dihydrotestosterone synthesis (Burris-Hiday & Scott, 2021; Miller & Auchus, 2011, 2019; Peng et al., 2019; Wróbel et al., 2023). CYP17A1 is expressed in traditional steroidogenic tissues (testes, ovary, adrenal, and to a minor degree in the placenta). Studies also detected Cyp17A1 activities in heart, adipose, liver, skin, brain, and kidney tissue. CYP17A1 is expressed in the zona reticularis and zona fasciculate of the adrenal gland, in the Leydig cells of testicles, and in theca cells of the ovaries (Chatuphonprasert et al., 2018; Odermatt et al., 2016; Peng et al., 2019; Petrunak et al., 2014; Storbeck et al., 2011; Wróbel et al., 2023). Cyp17a1 inhibitors bind in the active site of the enzyme by mimicking endogenous substrate, leading to a reduction in the activity of the enzyme. Cyp17A1 is the single enzyme mediating both 17 alpha-hydroxylase and 17,20-lyase activities, the distinction between the two being functional and not genetic or structural. Cyp17a1 is found in all the steroidogenic tissues such as the Leydig cells of the testes, the thecal cells of the ovaries and the adrenal cortex. Studies also detected Cyp17a1 activities in heart, adipose, liver and kidney tissue. CYP17a1 has a decisive function in steroidogenesis by constituting the initial step in a series of biochemical reactions that culminate in synthesis of steroid end-products (testosterone, estradiol, cortisol, and DHEA). Thus, any variation in Cyp17a1’s activity directly or indirectly affect steroidogenesis.

How it is measured or detected:
There is currently (2023) no OECD test guideline for the measurement of CYP17A1 inhibition.
Inhibition of CYP17A1 can be assessed in vitro by modulating mammalian or yeast cells to express the enzyme as well as P450-oxidoreductase with/without B5. Subsequently, enzyme activity can be studied in isolated microsomes that contain the enzyme system. Alternatively, the isolated enzyme can be used for activity measurement in concert with purified P450-oxidoreductase with/without B5. NADPH should be added as the source of electrons for the reaction to take place. The reaction substrate is added and either the substrate removal or product formation is measured (Yoshimoto & Auchus, 2015).
In the case of examining the ability of a chemical to inhibit the enzyme activity, the chemical is added in increasing concentrations and a constant level of substrate is added – a decreased conversion of the substrate to product, would suggest enzyme inhibition.
After running inhibition assay, the steroid substrate or product is extracted. There are many ways that these can be measured. They can be resolved by use of HPLC and the levels detected with UV-detection or scintillation counter, if for instance the substrate is radiolabeled. They can be quantified by use of LC-MS, as well as thin-layer chromatography, which requires the use of radiolabeled substrate (Yoshimoto & Auchus, 2015).

Taxonomic applicability:
Taxonomic applicability.
The KE is applicable to mammals. The CYP17 gene is present in mammals and show relatively high homology of amino acid sequence; however, the enzyme exhibit differences in activity and requirement of cytochrome B5 (Gilep et al., 2011). For example, in humans and primates the lyase reaction leading to the conversion of 17-OH-pregnenolone to DHEA is dominant compared to the conversion of 17-OH-progestrone to androstenedione, which is predominant in rodents (Lawrence et al., 2022; Miller & Auchus, 2011).
Life stage applicability
This KE is applicable throughout all life stages as CYP17A1 is expressed throughout life in mammals (Chatuphonprasert et al., 2018; Odermatt et al., 2016; Peng et al., 2019; Petrunak et al., 2014; Storbeck et al., 2011; Wróbel et al., 2023).
Sex applicability
CYP17A1 is expressed in the Leydig cells of testicles, and in theca cells of the ovaries (Chatuphonprasert et al., 2018; Odermatt et al., 2016; Peng et al., 2019; Petrunak et al., 2014; Storbeck et al., 2011; Wróbel et al., 2023). This KE is therefore applicable to both sexes.

References:
Burris-Hiday, S. D., & Scott, E. E. (2021). Steroidogenic cytochrome P450 17A1 structure and function. Molecular and Cellular Endocrinology, 528. https://doi.org/10.1016/j.mce.2021.111261
Chatuphonprasert, W., Jarukamjorn, K., & Ellinger, I. (2018). Physiology and pathophysiology of steroid biosynthesis, transport and metabolism in the human placenta. In Frontiers in Pharmacology (Vol. 9, Issue SEP). Frontiers Media S.A. https://doi.org/10.3389/fphar.2018.01027
Gilep, A. A., Sushko, T. A., & Usanov, S. A. (2011). At the crossroads of steroid hormone biosynthesis: The role, substrate specificity and evolutionary development of CYP17. In Biochimica et Biophysica Acta - Proteins and Proteomics (Vol. 1814, Issue 1, pp. 200–209). https://doi.org/10.1016/j.bbapap.2010.06.021
Lawrence, B. M., O’Donnell, L., Smith, L. B., & Rebourcet, D. (2022). New Insights into Testosterone Biosynthesis: Novel Observations from HSD17B3 Deficient Mice. In International Journal of Molecular Sciences (Vol. 23, Issue 24). MDPI. https://doi.org/10.3390/ijms232415555
Miller, W. L., & Auchus, R. J. (2011). The molecular biology, biochemistry, and physiology of human steroidogenesis and its disorders. Endocrine Reviews, 32(1), 81–151. https://doi.org/10.1210/er.2010-0013
Miller, W. L., & Auchus, R. J. (2019). The “backdoor pathway” of androgen synthesis in human male sexual development. PLoS Biology, 17(4). https://doi.org/10.1371/journal.pbio.3000198
Odermatt, A., Strajhar, P., & Engeli, R. T. (2016). Disruption of steroidogenesis: Cell models for mechanistic investigations and as screening tools. In Journal of Steroid Biochemistry and Molecular Biology (Vol. 158, pp. 9–21). Elsevier Ltd. https://doi.org/10.1016/j.jsbmb.2016.01.009
Peng, Z., Xueb, G., Chen, W., & Xia, S. (2019). Environmental inhibitors of the expression of cytochrome P450 17A1 in mammals. In Environmental Toxicology and Pharmacology (Vol. 69, pp. 16–25). Elsevier B.V. https://doi.org/10.1016/j.etap.2019.02.007
Petrunak, E. M., DeVore, N. M., Porubsky, P. R., & Scott, E. E. (2014). Structures of human steroidogenic cytochrome P450 17A1 with substrates. Journal of Biological Chemistry, 289(47), 32952–32964. https://doi.org/10.1074/jbc.M114.610998
Storbeck, K. H., Swart, P., Africander, D., Conradie, R., Louw, R., & Swart, A. C. (2011). 16α-Hydroxyprogesterone: Origin, biosynthesis and receptor interaction. In Molecular and Cellular Endocrinology (Vol. 336, Issues 1–2, pp. 92–101). https://doi.org/10.1016/j.mce.2010.11.016
Wróbel, T. M., Jørgensen, F. S., Pandey, A. V., Grudzińska, A., Sharma, K., Yakubu, J., & Björkling, F. (2023). Non-steroidal CYP17A1 Inhibitors: Discovery and Assessment. In Journal of Medicinal Chemistry (Vol. 66, Issue 10, pp. 6542–6566). American Chemical Society. https://doi.org/10.1021/acs.jmedchem.3c00442
Yoshimoto, F. K., & Auchus, R. J. (2015). The diverse chemistry of cytochrome P450 17A1 (P450c17, CYP17A1). In Journal of Steroid Biochemistry and Molecular Biology (Vol. 151, pp. 52–65). Elsevier Ltd. https://doi.org/10.1016/j.jsbmb.2014.11.026